Regulator: GSM1
Species: Saccharomyces cerevisiae S288C
Database: Saccharomyces Genome Database
Regulator gene: YJL103C, Zn(II)2Cys6 transcription factor GSM1

Targets (9):
- YAR009C, truncated gag-pol fusion protein: microarray RNA expression level
- YDR034C-A, uncharacterized protein: microarray RNA expression level
- YDR365W-B, gag-pol fusion protein: microarray RNA expression level
- YGR161C-C, gag protein: microarray RNA expression level
- YLR035C-A, gag-pol fusion protein: microarray RNA expression level
- YLR157C-B, gag-pol fusion protein: microarray RNA expression level
- YML039W, gag-pol fusion protein: microarray RNA expression level
- YMR046C, gag protein: microarray RNA expression level
- YOL103W-B, gag-pol fusion protein: microarray RNA expression level
